FAM167A (Homo sapiens): relations recorded in Comparative Toxicogenomics Database
Gene-to-gene relations here were derived automatically, often by joining two papers through a shared chemical. They need not mean that one gene acts on the other.

FAM167A has its expression controlled by PPARA [PMID 19710929]; TGFB1 [PMID 30165855].
FAM167A is affected by 17beta-estradiol [PMID 30165855, 31614463]; 2,2',5,5'-tetrachlorobiphenyl [PMID 36804509]; 4,4'-sulfonyldiphenol [PMID 31601247]; 5-aza-2'-deoxycytidine [PMID 23300844]; N(alpha)-methyl-L-tryptophan [PMID 31054353]; N-Nitrosopyrrolidine [PMID 32234424]; O-methyleugenol [PMID 32234424]; aflatoxin B1 [PMID 30157460]; atrazine [PMID 22378314]; benzo[a]pyrene [PMID 27901495, 32234424]; bisphenol A [PMID 27685785]; butanal [PMID 26079696]; cadmium dichloride [PMID 25596134]; chloroacetaldehyde [PMID 25596134]; cisplatin [PMID 23300844, 25596134]; cyclosporin A [PMID 20106945, 25596134, 27989131]; diazinon [PMID 22964155]; dioxygen [PMID 25596134]; ethanol [PMID 29432896]; flame retardant [PMID 27219277]; nickel atom [PMID 24768652]; paracetamol [PMID 29067470, 33387578]; pirinixic acid [PMID 19710929]; potassium chromate [PMID 22714537]; silicon dioxide [PMID 23806026, 25895662].
FAM167A is affected by sodium arsenite [PMID 34032870]; sunitinib [PMID 31533062]; temozolomide [PMID 31758290]; tunicamycin [PMID 29453283]; valproic acid [PMID 23179753, 24383497, 25979313, 29154799]; zoledronic acid [PMID 25596134].